# Cobalamin - Deinococcus-Thermus

Organism: Deinococcus-Thermus
Source: RegPrecise 3
Regulator type: RNA regulatory element
Genomes: Deinococcus radiodurans R1 (10 genes); Thermus thermophilus HB27 (24 genes); Deinococcus geothermalis DSM 11300 (24 genes); Thermus aquaticus Y51MC23 (18 genes); Deinococcus deserti VCD115 (20 genes)

Regulated gene orthologs, most conserved first:
- btuF (Vitamin B12 ABC transporter, B12-binding component BtuF): 5 of 5 genomes (DRB0007, TTC0390, Dgeo_2363, TaqDRAFT_5534, Deide_2p01550)
- btuC (Vitamin B12 ABC transporter, permease component): 5 of 5 genomes (DR2589, TTC0391, Dgeo_0024, TaqDRAFT_5535, Deide_02150)
- btuD (Vitamin B12 ABC transporter, ATP-binding component): 5 of 5 genomes (DR2590, TTC0392, Dgeo_0023, TaqDRAFT_5536, Deide_02160)
- COG3411 (Thioredoxin domain protein): 5 of 5 genomes (DR2591, TTC0393, Dgeo_0022, TaqDRAFT_5537, Deide_02170)
- cbiB (Adenosylcobinamide-phosphate synthase (EC 6.3.1.10)): 4 of 5 genomes (DRB0010, TTP0019, Dgeo_2348, Deide_2p01700)
- hoxN (HoxN/HupN/NixA family cobalt transporter): 4 of 5 genomes (TTP0007, Dgeo_2353, TaqDRAFT_5285, Deide_2p01650)
- cbiD (Cobalt-precorrin-6 synthase, anaerobic): 4 of 5 genomes (TTP0008, Dgeo_2359, TaqDRAFT_5284, Deide_2p01590)
- cbiL (Cobalt-precorrin-2 C20-methyltransferase (EC 2.1.1.130)): 4 of 5 genomes (TTP0011, Dgeo_2358, TaqDRAFT_5281, Deide_2p01600)
- cbiF (Cobalt-precorrin-4 C11-methyltransferase (EC 2.1.1.133)): 4 of 5 genomes (TTP0012, Dgeo_2357, TaqDRAFT_5280, Deide_2p01610)
- cbiG (Cobalamin biosynthesis protein CbiG): 4 of 5 genomes (TTP0014, Dgeo_2356, TaqDRAFT_5278, Deide_2p01620)
- btuR (Cob(I)alamin adenosyltransferase (EC 2.5.1.17)): 3 of 5 genomes (DRB0008, Dgeo_2362, Deide_2p01560)
- cbiA (Cobyrinic acid a,c-diamide synthase): 3 of 5 genomes (DRB0009, Dgeo_2349, Deide_2p01690)
- cobD (L-threonine 3-O-phosphate decarboxylase (EC 4.1.1.81)): 3 of 5 genomes (DRB0011, TTP0022, Dgeo_2875)
- cbiP (Cobyric acid synthase): 2 of 5 genomes (DRB0012, Dgeo_2874)
- cbiC (Cobalt-precorrin-8x methylmutase (EC 5.4.1.2)): 2 of 5 genomes (TTP0009, TaqDRAFT_5283)
- cbiET (Cobalt-precorrin-6y C5-methyltransferase (EC 2.1.1.-) / Cobalt-precorrin-6y C15-methyltransferase [decarboxylating] (EC 2.1.1.-)): 2 of 5 genomes (TTP0010, TaqDRAFT_5282)
- cbiH (Cobalt-precorrin-3b C17-methyltransferase): 2 of 5 genomes (TTP0013, TaqDRAFT_5279)
- cbiX (Sirohydrochlorin cobaltochelatase (EC 4.99.1.3)): 2 of 5 genomes (TTP0015, TaqDRAFT_5277)
- DUF3209 (Hypothetical protein implicated in coenzyme B12 biosynthesis): 2 of 5 genomes (TTP0016, TaqDRAFT_5276)
- cobA (Uroporphyrinogen-III methyltransferase (EC 2.1.1.107)): 2 of 5 genomes (TTP0017, TaqDRAFT_5275)
- bluB (Cob(II)yrinic acid a,c-diamide reductase): 2 of 5 genomes (TTP0018, Deide_2p01660)
- achX (Acyl-CoA hydrolase (EC 3.1.2.20)): 2 of 5 genomes (TTP0160, TaqDRAFT_3194)
- nrdB (Ribonucleotide reductase of class Ia (aerobic), beta subunit (EC 1.17.4.1)): 2 of 5 genomes (TTP0161, TaqDRAFT_3195)
- nrdA (Ribonucleotide reductase of class Ia (aerobic), alpha subunit (EC 1.17.4.1)): 2 of 5 genomes (TTP0162, TaqDRAFT_3196)
- cbiE (Cobalt-precorrin-6y C5-methyltransferase (EC 2.1.1.-)): 2 of 5 genomes (Dgeo_2361, Deide_2p01570)
- cbiXC (Sirohydrochlorin cobaltochelatase (EC 4.99.1.3) / Cobalt-precorrin-8x methylmutase (EC 5.4.1.2)): 2 of 5 genomes (Dgeo_2360, Deide_2p01580)
- cbiHJ (Cobalt-precorrin-3b C17-methyltransferase / Cobalt-precorrin-6x reductase (EC 1.3.1.54)): 2 of 5 genomes (Dgeo_2355, Deide_2p01630)
- cobW (Cobalamin synthesis protein): 2 of 5 genomes (Dgeo_2354, Deide_2p01640)
- cobN (Cobaltochelatase, CobN subunit): 2 of 5 genomes (Dgeo_2352, Deide_2p01670)
- chlID (Cobalt chelatase, ChlI subunit / Cobalt chelatase, ChlD subunit): 2 of 5 genomes (Dgeo_2350, Deide_2p01680)
- TTP0020 (HEPN domain-containing nucleotidyltransferase): 1 of 5 genomes (TTP0020)
- TTP0021 (Nucleotidyltransferase): 1 of 5 genomes (TTP0021)
- cbiP-cobU (Cobyric acid synthase / Adenosylcobinamide-phosphate guanylyltransferase (EC 2.7.7.62)): 1 of 5 genomes (TTP0023)
- cobU (Adenosylcobinamide-phosphate guanylyltransferase (EC 2.7.7.62)): 1 of 5 genomes (Dgeo_2873)
- cobT (Nicotinate-nucleotide--dimethylbenzimidazole phosphoribosyltransferase (EC 2.4.2.21)): 1 of 5 genomes (Dgeo_2872)

Biological process: Cobalamin biosynthesis
Effector: Adenosylcobalamin
Regulator family: RF00174
